Mechanism of Delta-Notch signaling pathway in two cells
Analysis of an improved fractional-order model of boundary formation in the Drosophila large intestine dependent on Delta-Notch pathway. Deshun Sun, et al. Adv Differ Equ. 2020;2020(1):377. PMC7376541, F2

The mechanism of Delta-Notch signaling pathway in two cells

Candidate Homo sapiens genes, from OCR of the figure and alias matching: NOTCH2, NOTCH4, NOTCH1, NOTCH3
